Reaction: acetyl-CoA + (E)-4-coumaroyl alcohol = (E)-coumaryl acetate + CoA
Mass and charge balanced.
Compounds:
- acetyl-CoA (MNXM1104266; chebi:57288), C23H34N7O17P3S, charge -4, SMILES CC(=O)SCCNC(=O)CCNC(=O)[C@H](O)C(C)(C)COP(=O)([O-])OP(=O)([O-])OC[C@H]1O[C@@H](N2C=NC3=C2N=CN=C3N)[C@H](O)[C@@H]1OP(=O)([O-])[O-]
- (E)-4-coumaroyl alcohol (MNXM1368977; chebi:64555), C9H10O2, charge 0, SMILES OC/C=C/C1=CC=C(O)C=C1
- (E)-coumaryl acetate (MNXM11160; chebi:73346), C11H12O3, charge 0, SMILES CC(=O)OC/C=C/C1=CC=C(O)C=C1
- CoA (MNXM727276; chebi:57287), C21H32N7O16P3S, charge -4, SMILES CC(C)(COP(=O)([O-])OP(=O)([O-])OC[C@H]1O[C@@H](N2C=NC3=C2N=CN=C3N)[C@H](O)[C@@H]1OP(=O)([O-])[O-])[C@@H](O)C(=O)NCCC(=O)NCCS

The same reaction in each source database:
- KEGG: 4-Coumaryl alcohol + Acetyl-CoA <=> Coumaryl acetate + CoA
- MetaCyc: 4-coumaryl alcohol + acetyl-CoA => coumaryl acetate + coenzyme A
- ModelSEED: Acetyl-CoA + p-Coumaryl alcohol = CoA + coumaryl acetate

Names: coumaryl alcohol acetyltransferase; acetyl-CoA-benzylalcohol acetyltransferase
EC numbers: 2.3.1.-; 2.3.1.224 (acetyl-CoA-benzylalcohol acetyltransferase)
Source identifiers: KEGG R10254, MetaCyc RXN-12954, ModelSEED rxn40104
MetaNetX MNXR113612
